16-alpha--hydroxygypsogenic acid-28-beta-D-glucoside (cpd25699) in ModelSEED biochemistry

formula C36H55O11, charge -1, mass 664.0; SMILES CC1(C)CC[C@]2(C(=O)OC3OC(CO)[C@@H](O)[C@H](O)[C@@H]3O)C(O)C[C@]3(C)C(=CCC4[C@@]5(C)CC[C@H](O)[C@@](C)(C(=O)[O-])C5CC[C@]43C)C2C1; InChIKey HLXPBKFHRUAJIQ-IJOZASFTSA-M

Synonyms: 16-alpha-hydroxygypsogenate-28-beta-D-glucoside

MetaCyc CPD-9477

Formed in:
- 16-alpha-hydroxygypsogenate + UDP-GLUCOSE <=> UDP + 16-alpha--hydroxygypsogenic acid-28-beta-D-glucoside (rxn25306, EC 2.4.1.-)
- UDP-glucose + 16-alpha-hydroxygypsogenate <=> UDP + 16-alpha--hydroxygypsogenic acid-28-beta-D-glucoside (rxn37394, EC 2.4.1.-)